EC 3.1.26.13: retroviral ribonuclease H (BRENDA) (part 8 of 13)
Reaction: Endohydrolysis of RNA in RNA/DNA hybrids. Three different cleavage modes: 1. sequence-specific internal cleavage of RNA. Human immunodeficiency virus type 1 and Moloney murine leukemia virus enzymes prefer to cleave the RNA strand one nucleotide away from the RNA-DNA junction. 2. RNA 5'-end directed cleavage 13-19 nucleotides from the RNA end. 3. DNA 3'-end directed cleavage 15-20 nucleotides away from the primer terminus.

IC50 (continued):
- 0.0038 mM for 5-nitrofuran-2-carboxylic acid adamantan-1-carbamoyl methyl ester; Human immunodeficiency virus 1 [Fuji 2009]
- 0.0038 mM for 6-((4-(3,5-dimethylisoxazol-4-yl)phenyl)amino)-3-hydroxy-1-methylpyrimidine-2,4(1H,3H)-dione (enzyme activity reaction with substrate HTS-3, pH and temperature not specified in the publication); Human immunodeficiency virus 1 [Tang 2016]
- 0.0038 mM for 6-benzyl-1-[3-(4-fluorophenyl)propyl]-3-hydroxy-5-(propan-2-yl)pyrimidine-2,4(1H,3H)-dione (pH and temperature not specified in the publication); Human immunodeficiency virus 1 [Wang 2018b]
- 0.0038 mM for beta-thujaplicinol (at pH 7.8 and 37°C); Human immunodeficiency virus 1 [Beilhartz 2014]
- 0.0039 mM for 3'-((1-hydroxy-3-methyl-2,6-dioxo-1,2,3,6-tetrahydropyrimidin-4-yl)oxy)-[1,1'-biphenyl]-4-carbonitrile (enzyme activity reaction with substrate HTS-3, pH and temperature not specified in the publication); Human immunodeficiency virus 1 [Tang 2016]
- 0.0039 mM for 3-hydroxy-1-methyl-6-((3-(pyrimidin-5-yl)phenyl)amino)-pyrimidine-2,4(1H,3H)-dione (enzyme activity reaction with substrate HTS-3, pH and temperature not specified in the publication); Human immunodeficiency virus 1 [Tang 2016]
- 0.0039 mM for 3-hydroxy-6-((4'-hydroxy-[1,1'-biphenyl]-4-yl)oxy)-1-methylpyrimidine-2,4(1H,3H)-dione (enzyme activity reaction with substrate HTS-1, pH and temperature not specified in the publication); Human immunodeficiency virus 1 [Tang 2016]
- 0.004 mM for 3-hydroxy-6-((4'-methoxy-[1,1'-biphenyl]-3-yl)oxy)-1-methylpyrimidine-2,4(1H,3H)-dione (enzyme activity reaction with substrate HTS-2, pH and temperature not specified in the publication); Human immunodeficiency virus 1 [Tang 2016]
- 0.004 mM for 6-((3',5'-dimethoxy-[1,1'-biphenyl]-3-yl)amino)-3-hydroxy-1-methylpyrimidine-2,4(1H,3H)-dione (enzyme activity reaction with substrate HTS-3, pH and temperature not specified in the publication); Human immunodeficiency virus 1 [Tang 2016]
- 0.004 mM for NSC727447 (pH 7.8, 37°C); Human immunodeficiency virus type 1 group M subtype B [Corona 2016]
- 0.00401 mM for 2-(3,4-dimethoxybenzamido)-N-(pyridin-2-yl)-5,6,7,8-tetrahydro-4H-cyclohepta[b]thiophene-3-carboxamide (pH 7.8, 37°C); Human immunodeficiency virus type 1 group M subtype B [Corona 2016]
- 0.0041 mM for 3'-((1-hydroxy-3-methyl-2,6-dioxo-1,2,3,6-tetrahydropyrimidin-4-yl)amino)-[1,1'-biphenyl]-3-carbonitrile (enzyme activity reaction with substrate HTS-3, pH and temperature not specified in the publication); Human immunodeficiency virus 1 [Tang 2016]
- 0.0041 mM for 3-hydroxy-1-methyl-6-((3-(pyrimidin-5-yl)phenyl)amino)-pyrimidine-2,4(1H,3H)-dione (enzyme activity reaction with substrate HTS-2, pH and temperature not specified in the publication); Human immunodeficiency virus 1 [Tang 2016]
- 0.0042 mM for 2-oxo-2-(tetrahydrofuran-2-ylamino)ethyl 5-nitrofuran-2-carboxylate (pH 7.5, 37°C); Human immunodeficiency virus 1 [Yanagita 2011]
- 0.0042 mM for 6-((2',4'-dimethoxy-[1,1'-biphenyl]-3-yl)amino)-3-hydroxy-1-methylpyrimidine-2,4(1H,3H)-dione (enzyme activity reaction with substrate HTS-3, pH and temperature not specified in the publication); Human immunodeficiency virus 1 [Tang 2016]
- 0.0043 mM for 2-[(2-methyl-1-phenylpropan-2-yl)amino]-2-oxoethyl 5-nitrofuran-2-carboxylate (pH 7.5, 37°C); Human immunodeficiency virus 1 [Yanagita 2011]
- 0.0043 mM for 2-oxo-2-(1,2,3,4-tetrahydronaphthalen-1-ylamino)ethyl 5-nitrofuran-2-carboxylate (pH 7.5, 37°C); Human immunodeficiency virus 1 [Yanagita 2011]
- 0.0043 mM for 3-hydroxy-6-((3'-hydroxy-[1,1'-biphenyl]-3-yl)oxy)-1-methylpyrimidine-2,4(1H,3H)-dione (enzyme activity reaction with substrate HTS-3, pH and temperature not specified in the publication); Human immunodeficiency virus 1 [Tang 2016]
- 0.0043 mM for 3-hydroxy-6-((3'-methoxy-[1,1'-biphenyl]-3-yl)amino)-1-methylpyrimidine-2,4(1H,3H)-dione (enzyme activity reaction with substrate HTS-3, pH and temperature not specified in the publication); Human immunodeficiency virus 1 [Tang 2016]
- 0.0043 mM for 6-((2',4'-dimethoxy-[1,1'-biphenyl]-4-yl)amino)-3-hydroxy-1-methylpyrimidine-2,4(1H,3H)-dione (enzyme activity reaction with substrate HTS-2, pH and temperature not specified in the publication); Human immunodeficiency virus 1 [Tang 2016]
- 0.0044 mM for 6-((4-(3,5-dimethylisoxazol-4-yl)phenyl)amino)-3-hydroxy-1-methylpyrimidine-2,4(1H,3H)-dione (enzyme activity reaction with substrate HTS-2, pH and temperature not specified in the publication); Human immunodeficiency virus 1 [Tang 2016]
- 0.0045 mM for 6-((2',6'-dimethoxy-[1,1'-biphenyl]-3-yl)amino)-3-hydroxy-1-methylpyrimidine-2,4(1H,3H)-dione (enzyme activity reaction with substrate HTS-3, pH and temperature not specified in the publication); Human immunodeficiency virus 1 [Tang 2016]
- 0.00457 mM for 2-(2-bromobenzamido)-N-(pyridin-2-yl)-5,6,7,8-tetrahydro-4H-cyclohepta[b]thiophene-3-carboxamide (pH 7.8, 37°C); Human immunodeficiency virus type 1 group M subtype B [Corona 2016]
- 0.0046 mM for 3'-((1-hydroxy-3-methyl-2,6-dioxo-1,2,3,6-tetrahydropyrimidin-4-yl)oxy)-[1,1'-biphenyl]-3-carbonitrile (enzyme activity reaction with substrate HTS-3, pH and temperature not specified in the publication); Human immunodeficiency virus 1 [Tang 2016]
- 0.0047 mM for 3-hydroxy-6-((4'-methoxy-[1,1'-biphenyl]-3-yl)oxy)-1-methylpyrimidine-2,4(1H,3H)-dione (enzyme activity reaction with substrate HTS-3, pH and temperature not specified in the publication); Human immunodeficiency virus 1 [Tang 2016]
- 0.0047 mM for 4'-((1-hydroxy-3-methyl-2,6-dioxo-1,2,3,6-tetrahydropyrimidin-4-yl)oxy)-[1,1'-biphenyl]-4-carbonitrile (enzyme activity reaction with substrate HTS-3, pH and temperature not specified in the publication); Human immunodeficiency virus 1 [Tang 2016]
- 0.0047 mM for 6-([1,1'-biphenyl]-2-yloxy)-3-hydroxy-1-methylpyrimidine-2,4-(1H,3H)-dione (enzyme activity reaction with substrate HTS-1, pH and temperature not specified in the publication); Human immunodeficiency virus 1 [Tang 2016]
- 0.00472 mM for 2-(4-fluorobenzamido)-N-(pyridin-2-yl)-5,6,7,8-tetrahydro-4H-cyclohepta[b]thiophene-3-carboxamide (pH 7.8, 37°C); Human immunodeficiency virus type 1 group M subtype B [Corona 2016]
- 0.0048 mM for F3284-8495 (1 mM Mg2+, at pH 7.4 and 37°C); Human immunodeficiency virus 1 [Himmel 2014]
- 0.005 mM for 2-[(4-hydroxybenzyl)(tetrahydrofuran-2-ylmethyl)amino]-2-oxoethyl 5-nitrofuran-2-carboxylate (pH 7.5, 37°C); Human immunodeficiency virus 1 [Yanagita 2011]
- 0.005 mM for 3-hydroxy-6-((4'-methoxy-[1,1'-biphenyl]-4-yl)amino)-1-methylpyrimidine-2,4(1H,3H)-dione (enzyme activity reaction with substrate HTS-3, pH and temperature not specified in the publication); Human immunodeficiency virus 1 [Tang 2016]
- 0.005 mM for 6-([1,1'-biphenyl]-4-ylmethyl)-1-(ethoxymethyl)-3-hydroxypyrimidine-2,4(1H,3H)-dione (pH and temperature not specified in the publication); Human immunodeficiency virus 1 [Wang 2018b]
- 0.0051 mM for 3-hydroxy-6-((3'-methoxy-[1,1'-biphenyl]-4-yl)amino)-1-methylpyrimidine-2,4(1H,3H)-dione (enzyme activity reaction with substrate HTS-3, pH and temperature not specified in the publication); Human immunodeficiency virus 1 [Tang 2016]
- 0.0051 mM for 6-([1,1'-biphenyl]-4-ylamino)-3-hydroxy-1-methylpyrimidine-2,4-(1H,3H)-dione (enzyme activity reaction with substrate HTS-3, pH and temperature not specified in the publication); Human immunodeficiency virus 1 [Tang 2016]
- 0.0052 mM for 4'-((3-(ethoxymethyl)-1-hydroxy-5-methyl-2,6-dioxo-1,2,3,6-tetrahydropyrimidin-4-yl)methyl)-[1,1'-biphenyl]-4-carbonitrile (pH and temperature not specified in the publication); Human immunodeficiency virus 1 [Wang 2018b]
- 0.0053 mM for 6-((2',4'-dimethoxy-[1,1'-biphenyl]-4-yl)amino)-3-hydroxy-1-methylpyrimidine-2,4(1H,3H)-dione (enzyme activity reaction with substrate HTS-3, pH and temperature not specified in the publication); Human immunodeficiency virus 1 [Tang 2016]
- 0.0053 mM for 6-([1,1'-biphenyl]-4-yloxy)-3-hydroxy-1-methylpyrimidine-2,4-(1H,3H)-dione (enzyme activity reaction with substrate HTS-2, pH and temperature not specified in the publication); Human immunodeficiency virus 1 [Tang 2016]
- 0.0055 mM for 2-(2,3-dihydro-1H-inden-2-ylamino)-2-oxoethyl 5-nitrofuran-2-carboxylate (pH 7.5, 37°C); Human immunodeficiency virus 1 [Yanagita 2011]
- 0.0057 mM for 3-hydroxy-6-((3'-methoxy-[1,1'-biphenyl]-2-yl)oxy)-1-methylpyrimidine-2,4(1H,3H)-dione (enzyme activity reaction with substrate HTS-1, pH and temperature not specified in the publication); Human immunodeficiency virus 1 [Tang 2016]
- 0.0057 mM for 4-[1-[(4-fluorophenyl)methyl]-7-[N-(3-chloroprop-1-yl)piperazin-1-yl]-4-(1H)-quinolinon-3-yl]-2-hydroxy-4-oxo-2-butenoic acid (in 50 mM Tris-HCl, pH 8.0, at 37°C); Human immunodeficiency virus 1 [Costi 2014]
- 0.0058 mM for 2-[(2-methylbutan-2-yl)amino]-2-oxoethyl 5-nitrofuran-2-carboxylate (pH 7.5, 37°C); Human immunodeficiency virus 1 [Yanagita 2011]
- 0.0059 mM for 2-hydroxyisoquinoline-1,3(2H,4H)-dione (pH 8.0, 37°C); Human Immunodeficiency Virus [Billamboz 2011a]
- 0.006 mM for 6-([1,1'-biphenyl]-4-yloxy)-3-hydroxy-1-methylpyrimidine-2,4-(1H,3H)-dione (enzyme activity reaction with substrate HTS-3, pH and temperature not specified in the publication); Human immunodeficiency virus 1 [Tang 2016]
- 0.0061 mM for 2-(2,3-dihydro-1H-inden-1-ylamino)-2-oxoethyl 5-nitrofuran-2-carboxylate (pH 7.5, 37°C); Human immunodeficiency virus 1 [Yanagita 2011]
- 0.0062 mM for 1-[[(4-fluorophenyl)methoxy]methyl]-6-[(4-fluorophenyl)methyl]-3-hydroxy-5-(propan-2-yl)pyrimidine-2,4(1H,3H)-dione (pH and temperature not specified in the publication); Human immunodeficiency virus 1 [Wang 2018b]
- 0.0062 mM for 3-hydroxy-1-methyl-6-((4'-(trifluoromethyl)-[1,1'-biphenyl]-4-yl)-oxy)pyrimidine-2,4(1H,3H)-dione (enzyme activity reaction with substrate HTS-1, pH and temperature not specified in the publication); Human immunodeficiency virus 1 [Tang 2016]
- 0.0062 mM for 3-hydroxy-1-methyl-6-((4'-methyl-[1,1'-biphenyl]-3-yl)amino)-pyrimidine-2,4(1H,3H)-dione (enzyme activity reaction with substrate HTS-3, pH and temperature not specified in the publication); Human immunodeficiency virus 1 [Tang 2016]
- 0.0062 mM for 6-([1,1'-biphenyl]-4-yl)-1-(ethoxymethyl)-3-hydroxy-5-methylpyrimidine-2,4(1H,3H)-dione (pH and temperature not specified in the publication); Human immunodeficiency virus 1 [Wang 2018b]
- 0.0063 mM for ethyl (5E)-6-[1-(3-methoxybenzyl)-1H-pyrrol-2-yl]-2,4-dioxohex-5-enoate (at pH 7.8 and 37°C); Human immunodeficiency virus 1 [Corona 2014]
- 0.0066 mM for 3-hydroxy-1-methyl-6-((4'-(trifluoromethyl)-[1,1'-biphenyl]-4-yl)-amino)pyrimidine-2,4(1H,3H)-dione (enzyme activity reaction with substrate HTS-3, pH and temperature not specified in the publication); Human immunodeficiency virus 1 [Tang 2016]
- 0.0066 mM for 3-hydroxy-1-methyl-6-((4'-methyl-[1,1'-biphenyl]-4-yl)amino)-pyrimidine-2,4(1H,3H)-dione (enzyme activity reaction with substrate HTS-3, pH and temperature not specified in the publication); Human immunodeficiency virus 1 [Tang 2016]
- 0.0066 mM for 3-hydroxy-6-((4'-methoxy-[1,1'-biphenyl]-4-yl)amino)-1-methylpyrimidine-2,4(1H,3H)-dione (enzyme activity reaction with substrate HTS-2, pH and temperature not specified in the publication); Human immunodeficiency virus 1 [Tang 2016]
- 0.0066 mM for 4-[1-[(4-fluorophenyl)methyl]-7-(dimethylamino)-4-(1H)-quinolinon-3-yl]-2-hydroxy-4-oxo-2-butenoic acid (in 50 mM Tris-HCl, pH 8.0, at 37°C); Human immunodeficiency virus 1 [Costi 2014]
- 0.0066 mM for 6-((2-(3,5-dimethylisoxazol-4-yl)phenyl)amino)-3-hydroxy-1-methylpyrimidine-2,4(1H,3H)-dione (enzyme activity reaction with substrate HTS-1, pH and temperature not specified in the publication); Human immunodeficiency virus 1 [Tang 2016]
- 0.0066 mM for 6-benzyl-1-[2-(4-fluorophenyl)ethyl]-3-hydroxy-5-(propan-2-yl)pyrimidine-2,4(1H,3H)-dione (pH and temperature not specified in the publication); Human immunodeficiency virus 1 [Wang 2018b]
- 0.0067 mM for 3'-((1-hydroxy-3-methyl-2,6-dioxo-1,2,3,6-tetrahydropyrimidin-4-yl)oxy)-[1,1'-biphenyl]-3-carbonitrile (enzyme activity reaction with substrate HTS-2, pH and temperature not specified in the publication); Human immunodeficiency virus 1 [Tang 2016]
- 0.0067 mM for 6-((3',5'-dimethoxy-[1,1'-biphenyl]-4-yl)methyl)-1-(ethoxymethyl)-3-hydroxy-5-methylpyrimidine-2,4(1H,3H)-dione (pH and temperature not specified in the publication); Human immunodeficiency virus 1 [Wang 2018b]
- 0.0068 mM for 2-[tert-butyl(pentafluorobenzyl)amino]-2-oxoethyl 5-nitrofuran-2-carboxylate (pH 7.5, 37°C); Human immunodeficiency virus 1 [Yanagita 2011]
- 0.0068 mM for 4-[1-[(4-fluorophenyl)methyl]-7-(morpholin-4-yl)-4-(1H)-quinolinon-3-yl]-2-hydroxy-4-oxo-2-butenoic acid ethyl ester (in 50 mM Tris-HCl, pH 8.0, at 37°C); Human immunodeficiency virus 1 [Costi 2014]
- 0.0068 mM for 6-benzyl-1-(ethoxymethyl)-3-hydroxy-5-(propan-2-yl)pyrimidine-2,4(1H,3H)-dione (pH and temperature not specified in the publication); Human immunodeficiency virus 1 [Wang 2018b]
- 0.0069 mM for 2-[tert-butyl(4-nitrobenzyl)amino]-2-oxoethyl 5-nitrofuran-2-carboxylate (pH 7.5, 37°C); Human immunodeficiency virus 1 [Yanagita 2011]
- 0.0069 mM for 3'-((1-hydroxy-3-methyl-2,6-dioxo-1,2,3,6-tetrahydropyrimidin-4-yl)oxy)-[1,1'-biphenyl]-4-carbonitrile (enzyme activity reaction with substrate HTS-2, pH and temperature not specified in the publication); Human immunodeficiency virus 1 [Tang 2016]
- 0.0069 mM for 6-((2',6'-dimethoxy-[1,1'-biphenyl]-3-yl)amino)-3-hydroxy-1-methylpyrimidine-2,4(1H,3H)-dione (enzyme activity reaction with substrate HTS-2, pH and temperature not specified in the publication); Human immunodeficiency virus 1 [Tang 2016]
- 0.007 mM for 6-benzyl-1-(((4-fluorobenzyl)oxy)methyl)-5-isopropyl-3-methylpyrimidine-2,4(1H,3H)-dione (pH and temperature not specified in the publication); Human immunodeficiency virus 1 [Wang 2018b]
- 0.0071 mM for 2-amino-2-oxoethyl 5-nitrofuran-2-carboxylate (pH 7.5, 37°C); Human immunodeficiency virus 1 [Yanagita 2011]
- 0.0072 mM for 3-hydroxy-1-methyl-6-((4'-methyl-[1,1'-biphenyl]-3-yl)amino)-pyrimidine-2,4(1H,3H)-dione (enzyme activity reaction with substrate HTS-2, pH and temperature not specified in the publication); Human immunodeficiency virus 1 [Tang 2016]
- 0.0072 mM for 6-((3',5'-dimethoxy-[1,1'-biphenyl]-4-yl)amino)-3-hydroxy-1-methylpyrimidine-2,4(1H,3H)-dione (enzyme activity reaction with substrate HTS-2, pH and temperature not specified in the publication); Human immunodeficiency virus 1 [Tang 2016]
- 0.0073 mM for ethyl (5E)-6-[1-(2-chlorobenzyl)-1H-pyrrol-2-yl]-2,4-dioxohex-5-enoate (at pH 7.8 and 37°C); Human immunodeficiency virus 1 [Corona 2014]
- 0.0075 mM for 2-(2-chloro-4-fluorobenzamido)-N-(pyridin-2-yl)-5,6,7,8-tetrahydro-4H-cyclohepta[b]thiophene-3-carboxamide (pH 7.8, 37°C); Human immunodeficiency virus type 1 group M subtype B [Corona 2016]
- 0.0075 mM for 2-[tert-butyl(4-methoxybenzyl)amino]-2-oxoethyl 5-nitrofuran-2-carboxylate (pH 7.5, 37°C); Human immunodeficiency virus 1 [Yanagita 2011]
- 0.0077 mM for (5E)-6-[1-(4-fluorobenzyl)-4-phenyl-1H-pyrrol-3-yl]-2,4-dioxohex-5-enoic acid (at pH 7.8 and 37°C); Human immunodeficiency virus 1 [Corona 2014]
- 0.0077 mM for 2-[benzyl(tetrahydrofuran-2-ylmethyl)amino]-2-oxoethyl 5-nitrofuran-2-carboxylate (pH 7.5, 37°C); Human immunodeficiency virus 1 [Yanagita 2011]
- 0.0078 mM for 4-hexyl-2-hydroxy-isoquinoline-1,3(2H,4H)-dione (pH 8.0, 37°C); Human Immunodeficiency Virus [Billamboz 2011a]
- 0.008 mM for 2-[tert-butyl[4-(trifluoromethyl)benzyl]amino]-2-oxoethyl 5-nitrofuran-2-carboxylate (pH 7.5, 37°C); Human immunodeficiency virus 1 [Yanagita 2011]
- 0.008 mM for ethyl (5E)-6-[1-(4-fluorobenzyl)-4-phenyl-1H-pyrrol-3-yl]-2,4-dioxohex-5-enoate (at pH 7.8 and 37°C); Human immunodeficiency virus 1 [Corona 2014]
- 0.0081 mM for 3-(benzyloxy)-6-((2'-methoxy-[1,1'-biphenyl]-2-yl)oxy)-1-methylpyrimidine-2,4(1H,3H)-dione (enzyme activity reaction with substrate HTS-1, pH and temperature not specified in the publication); Human immunodeficiency virus 1 [Tang 2016]
- 0.0082 mM for 2-oxo-2-[(2-phenylpropan-2-yl)amino]ethyl 5-nitrofuran-2-carboxylate (pH 7.5, 37°C); Human immunodeficiency virus 1 [Yanagita 2011]
- 0.0082 mM for ethyl (5E)-6-[1-(2,4-dimethylbenzyl)-1H-pyrrol-2-yl]-2,4-dioxohex-5-enoate (at pH 7.8 and 37°C); Human immunodeficiency virus 1 [Corona 2014]
- 0.0084 mM for 5-nitrofuran-2-carboxylic acid adamantan-1-carbamoyl methyl ester; Moloney murine leukemia virus [Fuji 2009]
- 0.0085 mM for 2-[tert-butyl(4-fluorobenzyl)amino]-2-oxoethyl 5-nitrofuran-2-carboxylate (pH 7.5, 37°C); Human immunodeficiency virus 1 [Yanagita 2011]
- 0.0085 mM for 2-[tert-butyl[3-(trifluoromethyl)benzyl]amino]-2-oxoethyl 5-nitrofuran-2-carboxylate (pH 7.5, 37°C); Human immunodeficiency virus 1 [Yanagita 2011]
- 0.0086 mM for 5-nitrofuran-2-carboxylic acid [[4-(4-bromophenyl)-thiazol-2-yl]-(tetrahydrofuran-2-ylmethyl)-carbamoyl]-methyl ester; Moloney murine leukemia virus [Fuji 2009]
- 0.0086 mM for ethyl (5E)-6-[1-(4-fluorobenzyl)-1H-pyrrol-2-yl]-2,4-dioxohex-5-enoate (at pH 7.8 and 37°C); Human immunodeficiency virus 1 [Corona 2014]
- 0.0087 mM for 2-[[4-(acetyloxy)benzyl](tert-butyl)amino]-2-oxoethyl 5-nitrofuran-2-carboxylate (pH 7.5, 37°C); Human immunodeficiency virus 1 [Yanagita 2011]
- 0.0089 mM for 3-hydroxy-1-methyl-6-((4'-(trifluoromethyl)-[1,1'-biphenyl]-4-yl)-amino)pyrimidine-2,4(1H,3H)-dione (enzyme activity reaction with substrate HTS-2, pH and temperature not specified in the publication); Human immunodeficiency virus 1 [Tang 2016]
- 0.0089 mM for 3-hydroxy-6-((2'-methoxy-[1,1'-biphenyl]-4-yl)amino)-1-methylpyrimidine-2,4(1H,3H)-dione (enzyme activity reaction with substrate HTS-3, pH and temperature not specified in the publication); Human immunodeficiency virus 1 [Tang 2016]
- 0.009 mM for 2-[tert-butyl[2-(trifluoromethyl)benzyl]amino]-2-oxoethyl 5-nitrofuran-2-carboxylate (pH 7.5, 37°C); Human immunodeficiency virus 1 [Yanagita 2011]
- 0.00911 mM for 5,7-dihydroxy-2-(1-hydroxy-2-imadazol-1-yl-1-methyl ethyl)-9-methyl-1,2,3,4-tetrahydrobenzocyclohepten-6-one (pH 8.0, 37°C); Human immunodeficiency virus 1 [Chung 2011]
- 0.0092 mM for 6-((3',5'-dimethoxy-[1,1'-biphenyl]-4-yl)amino)-3-hydroxy-1-methylpyrimidine-2,4(1H,3H)-dione (enzyme activity reaction with substrate HTS-3, pH and temperature not specified in the publication); Human immunodeficiency virus 1 [Tang 2016]
- 0.0093 mM for 3-hydroxy-6-((2'-methoxy-[1,1'-biphenyl]-4-yl)amino)-1-methylpyrimidine-2,4(1H,3H)-dione (enzyme activity reaction with substrate HTS-2, pH and temperature not specified in the publication); Human immunodeficiency virus 1 [Tang 2016]
- 0.0094 mM for 3-hydroxy-6-((3'-methoxy-[1,1'-biphenyl]-3-yl)oxy)-1-methylpyrimidine-2,4(1H,3H)-dione (enzyme activity reaction with substrate HTS-3, pH and temperature not specified in the publication); Human immunodeficiency virus 1 [Tang 2016]
- 0.0095 mM for 3-hydroxy-1-methyl-6-((4'-(trifluoromethyl)-[1,1'-biphenyl]-2-yl)-oxy)pyrimidine-2,4(1H,3H)-dione (enzyme activity reaction with substrate HTS-1, pH and temperature not specified in the publication); Human immunodeficiency virus 1 [Tang 2016]
- 0.0098 mM for 2-[tert-butyl(3-nitrobenzyl)amino]-2-oxoethyl 5-nitrofuran-2-carboxylate (pH 7.5, 37°C); Human immunodeficiency virus 1 [Yanagita 2011]
- 0.0099 mM for 2-(2-(2-fluorophenyl)acetamido)-N-(pyridin-2-yl)-5,6,7,8-tetrahydro-4H-cyclohepta[b]thiophene-3-carboxamide (pH 7.8, 37°C); Human immunodeficiency virus type 1 group M subtype B [Corona 2016]
- 0.0099 mM for 2-[3-(4-chlorophenyl)propanamido]-N-(pyridin-2-yl)-5,6,7,8-tetrahydro-4H-cyclohepta[b]thiophene-3-carboxamide (pH 7.8, 37°C); Human immunodeficiency virus type 1 group M subtype B [Corona 2016]
- 0.01 mM for 1-benzyl-6-[(4-fluorophenyl)methyl]-3-hydroxy-5-(propan-2-yl)pyrimidine-2,4(1H,3H)-dione (pH and temperature not specified in the publication); Human immunodeficiency virus 1 [Wang 2018b]
- 0.01 mM for 3-hydroxy-1-methyl-6-(4-(pyridin-4-yl)phenoxy)pyrimidine-2,4-(1H,3H)-dione (enzyme activity reaction with substrate HTS-3, pH and temperature not specified in the publication); Human immunodeficiency virus 1 [Tang 2016]
- 0.01 mM for dolutegravir (above, pH and temperature not specified in the publication); Human immunodeficiency virus 1 [Tang 2019]
- 0.01 mM for raltegravir (above, pH and temperature not specified in the publication); Human immunodeficiency virus 1 [Tang 2019]
- 0.01036 mM for N-(pyridin-2-yl)-2-(thiophene-2-carboxamido)-5,6,7,8-tetrahydro-4H-cyclohepta[b]thiophene-3-carboxamide (pH 7.8, 37°C); Human immunodeficiency virus type 1 group M subtype B [Corona 2016]
- 0.011 mM for 3-hydroxy-6-((2'-hydroxy-[1,1'-biphenyl]-2-yl)oxy)-1-methylpyrimidine-2,4(1H,3H)-dione (enzyme activity reaction with substrate HTS-1, pH and temperature not specified in the publication); Human immunodeficiency virus 1 [Tang 2016]
- 0.011 mM for 3-hydroxy-6-((3'-hydroxy-[1,1'-biphenyl]-3-yl)oxy)-1-methylpyrimidine-2,4(1H,3H)-dione (enzyme activity reaction with substrate HTS-3, pH and temperature not specified in the publication); Human immunodeficiency virus 1 [Tang 2016]
- 0.011 mM for 3-hydroxy-6-((4'-methoxy-[1,1'-biphenyl]-4-yl)oxy)-1-methylpyrimidine-2,4(1H,3H)-dione (enzyme activity reaction with substrate HTS-2, pH and temperature not specified in the publication); Human immunodeficiency virus 1 [Tang 2016]
- 0.011 mM for 4'-((1-hydroxy-3-methyl-2,6-dioxo-1,2,3,6-tetrahydropyrimidin-4-yl)oxy)-[1,1'-biphenyl]-3-carbonitrile (enzyme activity reaction with substrate HTS-3, pH and temperature not specified in the publication); Human immunodeficiency virus 1 [Tang 2016]
- 0.011 mM for 4'-((1-hydroxy-3-methyl-2,6-dioxo-1,2,3,6-tetrahydropyrimidin-4-yl)oxy)-[1,1'-biphenyl]-4-carbonitrile (enzyme activity reaction with substrate HTS-2, pH and temperature not specified in the publication); Human immunodeficiency virus 1 [Tang 2016]
- 0.011 mM for 6-((4'-chloro-[1,1'-biphenyl]-4-yl)oxy)-3-hydroxy-1-methylpyrimidine-2,4(1H,3H)-dione (enzyme activity reaction with substrate HTS-3, pH and temperature not specified in the publication); Human immunodeficiency virus 1 [Tang 2016]
- 0.011 mM for 6-benzyl-1-(((4-fluorobenzyl)oxy)methyl)-5-isopropyl-3-methoxypyrimidine-2,4(1H,3H)-dione (pH and temperature not specified in the publication); Human immunodeficiency virus 1 [Wang 2018b]
- 0.0112 mM for ethyl (5E)-6-[1-(4-fluorobenzyl)-1H-pyrrol-3-yl]-2,4-dioxohex-5-enoate (at pH 7.8 and 37°C); Human immunodeficiency virus 1 [Corona 2014]
- 0.012 mM for 3-hydroxy-6-((3'-hydroxy-[1,1'-biphenyl]-3-yl)oxy)-1-methylpyrimidine-2,4(1H,3H)-dione (enzyme activity reaction with substrate HTS-2, pH and temperature not specified in the publication); Human immunodeficiency virus 1 [Tang 2016]
- 0.012 mM for 3-hydroxy-6-((4'-methoxy-[1,1'-biphenyl]-4-yl)oxy)-1-methylpyrimidine-2,4(1H,3H)-dione (enzyme activity reaction with substrate HTS-3, pH and temperature not specified in the publication); Human immunodeficiency virus 1 [Tang 2016]
- 0.01224 mM for 2-(2,4-dichlorobenzamido)-N-(pyridin-2-yl)-5,6,7,8-tetrahydro-4H-cyclohepta[b]thiophene-3-carboxamide (pH 7.8, 37°C); Human immunodeficiency virus type 1 group M subtype B [Corona 2016]
- 0.0128 mM for 2-[[2-(acetyloxy)benzyl](tert-butyl)amino]-2-oxoethyl 5-nitrofuran-2-carboxylate (pH 7.5, 37°C); Human immunodeficiency virus 1 [Yanagita 2011]
- 0.013 mM for 1,6-bis[(4-fluorophenyl)methyl]-3-hydroxy-5-(propan-2-yl)pyrimidine-2,4(1H,3H)-dione (pH and temperature not specified in the publication); Human immunodeficiency virus 1 [Wang 2018b]
- 0.013 mM for 3-hydroxy-6-((2'-methoxy-[1,1'-biphenyl]-3-yl)oxy)-1-methylpyrimidine-2,4(1H,3H)-dione (enzyme activity reaction with substrate HTS-3, pH and temperature not specified in the publication); Human immunodeficiency virus 1 [Tang 2016]
- 0.013 mM for 4'-((1-hydroxy-3-methyl-2,6-dioxo-1,2,3,6-tetrahydropyrimidin-4-yl)oxy)-[1,1'-biphenyl]-3-carbonitrile (enzyme activity reaction with substrate HTS-2, pH and temperature not specified in the publication); Human immunodeficiency virus 1 [Tang 2016]
- 0.013 mM for 6-((4'-chloro-[1,1'-biphenyl]-2-yl)oxy)-3-hydroxy-1-methylpyrimidine-2,4(1H,3H)-dione (enzyme activity reaction with substrate HTS-3, pH and temperature not specified in the publication); Human immunodeficiency virus 1 [Tang 2016]
- 0.013 mM for 9,10-dioxo-9,10-dihydroanthracene-1,2-diyl dibenzoate (pH not specified in the publication, temperature not specified in the publication); Human immunodeficiency virus 1 [Esposito 2011]
- 0.0132 mM for 2-hydroxy-4-butylisoquinoline-1,3(2H,4H)-dione (pH 8.0, 37°C); Human Immunodeficiency Virus [Billamboz 2011a]
- 0.0132 mM for 2-oxo-2-(propan-2-yloxy)ethyl 5-nitrofuran-2-carboxylate (pH 7.5, 37°C); Human immunodeficiency virus 1 [Yanagita 2011]
- 0.0137 mM for N-(3-((2-fluorophenyl)carbamoyl)-5,6,7,8-tetrahydro-4H-cyclohepta[b]thiophen-2-yl)picolinamide (pH 7.8, 37°C); Human immunodeficiency virus type 1 group M subtype B [Corona 2016]
- 0.01373 mM for 2-(2-fluorobenzamido)-5,6,7,8-tetrahydro-4H-cyclohepta[b]thiophene-3-carboxamide (pH 7.8, 37°C); Human immunodeficiency virus type 1 group M subtype B [Corona 2016]
- 0.0142 mM for 2-[tert-butyl(2-phenylethyl)amino]-2-oxoethyl 5-nitrofuran-2-carboxylate (pH 7.5, 37°C); Human immunodeficiency virus 1 [Yanagita 2011]
- 0.01425 mM for 2-(2-methoxybenzamido)-N-(pyridin-2-yl)-5,6,7,8-tetrahydro-4H-cyclohepta[b]thiophene-3-carboxamide (pH 7.8, 37°C); Human immunodeficiency virus type 1 group M subtype B [Corona 2016]
- 0.0145 mM for 2-[3-(4-fluorophenyl)propanamido]-N-(pyridin-2-yl)-5,6,7,8-tetrahydro-4H-cyclohepta[b]thiophene-3-carboxamide (pH 7.8, 37°C); Human immunodeficiency virus type 1 group M subtype B [Corona 2016]
- 0.0146 mM for 2-(3-phenylpropanamido)-N-(pyridin-2-yl)-5,6,7,8-tetrahydro-4H-cyclohepta[b]thiophene-3-carboxamide (pH 7.8, 37°C); Human immunodeficiency virus type 1 group M subtype B [Corona 2016]
- 0.0148 mM for 2-benzamido-N-(pyridin-2-yl)-5,6,7,8-tetrahydro-4H-cyclohepta[b]thiophene-3-carboxamide (pH 7.8, 37°C); Human immunodeficiency virus type 1 group M subtype B [Corona 2016]
- 0.01488 mM for 2-(2-aminobenzamido)-N-(pyridin-2-yl)-5,6,7,8-tetrahydro-4H-cyclohepta[b]thiophene-3-carboxamide (pH 7.8, 37°C); Human immunodeficiency virus type 1 group M subtype B [Corona 2016]
- 0.0149 mM for 4-benzyl-2-hydroxy-isoquinoline-1,3(2H,4H)-dione (pH 8.0, 37°C); Human Immunodeficiency Virus [Billamboz 2011a]
- 0.015 mM for 1,6-dibenzyl-3-hydroxy-5-(propan-2-yl)pyrimidine-2,4(1H,3H)-dione (pH and temperature not specified in the publication); Human immunodeficiency virus 1 [Wang 2018b]
- 0.015 mM for 3-hydroxy-6-((3'-hydroxy-[1,1'-biphenyl]-3-yl)oxy)-1-methylpyrimidine-2,4(1H,3H)-dione (enzyme activity reaction with substrate HTS-2, pH and temperature not specified in the publication); Human immunodeficiency virus 1 [Tang 2016]
- 0.015 mM for 5-benzyl-6-ethyl-1-(((4-fluorobenzyl)oxy)methyl)-3-hydroxypyrimidine-2,4(1H,3H)-dione (pH and temperature not specified in the publication); Human immunodeficiency virus 1 [Wang 2018b]
- 0.016 mM for 3-hydroxy-6-((3'-methoxy-[1,1'-biphenyl]-4-yl)oxy)-1-methylpyrimidine-2,4(1H,3H)-dione (enzyme activity reaction with substrate HTS-2, pH and temperature not specified in the publication); Human immunodeficiency virus 1 [Tang 2016]
- 0.016 mM for 3-hydroxy-6-((3'-methoxy-[1,1'-biphenyl]-4-yl)oxy)-1-methylpyrimidine-2,4(1H,3H)-dione (enzyme activity reaction with substrate HTS-3, pH and temperature not specified in the publication); Human immunodeficiency virus 1 [Tang 2016]
- 0.0161 mM for (5E)-6-[1-(4-fluorobenzyl)-1H-pyrrol-2-yl]-2,4-dioxohex-5-enoic acid (at pH 7.8 and 37°C); Human immunodeficiency virus 1 [Corona 2014]
- 0.01644 mM for N-(pyridin-2-yl)-2-[2-(quinolin-6-yl)acetamido]-5,6,7,8-tetrahydro-4H-cyclohepta[b]thiophene-3-carboxamide (pH 7.8, 37°C); Human immunodeficiency virus type 1 group M subtype B [Corona 2016]
- 0.0166 mM for 2-[(cyclohexanecarbonyl)amino]-N-(pyridin-2-yl)-5,6,7,8-tetrahydro-4H-cyclohepta[b]thiophene-3-carboxamide (pH 7.8, 37°C); Human immunodeficiency virus type 1 group M subtype B [Corona 2016]
- 0.017 mM for 3-hydroxy-6-((3'-methoxy-[1,1'-biphenyl]-3-yl)oxy)-1-methylpyrimidine-2,4(1H,3H)-dione (enzyme activity reaction with substrate HTS-2, pH and temperature not specified in the publication); Human immunodeficiency virus 1 [Tang 2016]
- 0.017 mM for 5-ethyl-1-(((4-fluorobenzyl)oxy)methyl)-6-(4-fluorophenyl)-3-hydroxypyrimidine-2,4(1H,3H)-dione (pH and temperature not specified in the publication); Human immunodeficiency virus 1 [Wang 2018b]
- 0.01778 mM for 2-(4-chlorobenzamido)-N-(pyridin-2-yl)-5,6,7,8-tetrahydro-4H-cyclohepta[b]thiophene-3-carboxamide (pH 7.8, 37°C); Human immunodeficiency virus type 1 group M subtype B [Corona 2016]
- 0.018 mM for 2-(tert-butylamino)-2-oxoethyl 5-nitrofuran-2-carboxylate (pH 7.5, 37°C); Human immunodeficiency virus 1 [Yanagita 2011]
- 0.0183 mM for 2-(2-methylbenzamido)-N-(pyridin-2-yl)-5,6,7,8-tetrahydro-4H-cyclohepta[b]thiophene-3-carboxamide (pH 7.8, 37°C); Human immunodeficiency virus type 1 group M subtype B [Corona 2016]
- 0.0185 mM for 2-hydroxy-4-isopropylisoquinoline-1,3(2H,4H)-dione (pH 8.0, 37°C); Human Immunodeficiency Virus [Billamboz 2011a]
- 0.0185 mM for 4-[1-[(4-fluorophenyl)methyl]-7-(N-methylpiperazin-1-yl)-4-(1H)-quinolinon-3-yl]-2-hydroxy-4-oxo-2-butenoic acid ethyl ester (in 50 mM Tris-HCl, pH 8.0, at 37°C); Human immunodeficiency virus 1 [Costi 2014]
- 0.0192 mM for (5E)-6-[1-(2-chlorobenzyl)-1H-pyrrol-2-yl]-2,4-dioxohex-5-enoic acid (at pH 7.8 and 37°C); Human immunodeficiency virus 1 [Corona 2014]
- 0.0193 mM for (5E)-6-[1-(2,4-dimethylbenzyl)-1H-pyrrol-2-yl]-2,4-dioxohex-5-enoic acid (at pH 7.8 and 37°C); Human immunodeficiency virus 1 [Corona 2014]
- 0.0201 mM for 2-amino-N-(pyridin-2-yl)-5,6,7,8-tetrahydro-4H-cyclohepta[b]thiophene-3-carboxamide (pH 7.8, 37°C); Human immunodeficiency virus type 1 group M subtype B [Corona 2016]
- 0.02047 mM for 2-(3-fluorobenzamido)-N-(pyridin-2-yl)-5,6,7,8-tetrahydro-4H-cyclohepta[b]thiophene-3-carboxamide (pH 7.8, 37°C); Human immunodeficiency virus type 1 group M subtype B [Corona 2016]
- 0.02047 mM for 2-(4-nitrobenzamido)-N-(pyridin-2-yl)-5,6,7,8-tetrahydro-4H-cyclohepta[b]thiophene-3-carboxamide (pH 7.8, 37°C); Human immunodeficiency virus type 1 group M subtype B [Corona 2016]
- 0.021 mM for 2-[2-(4-bromophenyl)-2-oxoethoxy]-9,10-dioxo-9,10-dihydroanthracen-1-yl acetate (pH not specified in the publication, temperature not specified in the publication); Human immunodeficiency virus 1 [Esposito 2011]
- 0.021 mM for 3-hydroxy-6-((4'-hydroxy-[1,1'-biphenyl]-4-yl)oxy)-1-methylpyrimidine-2,4(1H,3H)-dione (enzyme activity reaction with substrate HTS-3, pH and temperature not specified in the publication); Human immunodeficiency virus 1 [Tang 2016]
- 0.02143 mM for 2-(4-aminobenzamido)-N-(pyridin-2-yl)-5,6,7,8-tetrahydro-4H-cyclohepta[b]thiophene-3-carboxamide (pH 7.8, 37°C); Human immunodeficiency virus type 1 group M subtype B [Corona 2016]
- 0.0215 mM for 2,6-dimethoxy-N-(3-(pyridin-2-ylcarbamoyl)-5,6,7,8-tetrahydro-4H-cyclohepta[b]thiophen-2-yl)nicotinamide (pH 7.8, 37°C); Human immunodeficiency virus type 1 group M subtype B [Corona 2016]
- 0.02189 mM for 2-(2-fluorobenzamido)-N-(pyridin-2-yl)-5,6,7,8-tetrahydro-4H-cyclohepta[b]thiophene-3-carboxamide (pH 7.8, 37°C); Human immunodeficiency virus type 1 group M subtype B [Corona 2016]
- 0.0219 mM for 3,3-dimethyl-2-oxobutyl 5-nitrofuran-2-carboxylate (pH 7.5, 37°C); Human immunodeficiency virus 1 [Yanagita 2011]
- 0.022 mM for 3-hydroxy-6-((2'-methoxy-[1,1'-biphenyl]-4-yl)oxy)-1-methylpyrimidine-2,4(1H,3H)-dione (enzyme activity reaction with substrate HTS-3, pH and temperature not specified in the publication); Human immunodeficiency virus 1 [Tang 2016]
- 0.022 mM for 3-hydroxy-6-((4'-methoxy-[1,1'-biphenyl]-2-yl)oxy)-1-methylpyrimidine-2,4(1H,3H)-dione (enzyme activity reaction with substrate HTS-3, pH and temperature not specified in the publication); Human immunodeficiency virus 1 [Tang 2016]
- 0.0239 mM for 2-(2-chlorobenzamido)-N-(pyridin-2-yl)-5,6,7,8-tetrahydro-4H-cyclohepta[b]thiophene-3-carboxamide (pH 7.8, 37°C); Human immunodeficiency virus type 1 group M subtype B [Corona 2016]
- 0.025 mM for 1-(ethoxymethyl)-6-[(4-fluorophenyl)methyl]-3-hydroxy-5-(propan-2-yl)pyrimidine-2,4(1H,3H)-dione (above, pH and temperature not specified in the publication); Human immunodeficiency virus 1 [Wang 2018b]
- 0.0252 mM for ethyl 2-(2-fluorobenzamido)-5,6,7,8-tetrahydro-4H-cyclohepta[b]thiophene-3-carboxylate (pH 7.8, 37°C); Human immunodeficiency virus type 1 group M subtype B [Corona 2016]
- 0.0262 mM for 4-[1-[(4-fluorophenyl)methyl]-7-(N-ethylpiperazin-1-yl)-4-(1H)-quinolinon-3-yl]-2-hydroxy-4-oxo-2-butenoic acid ethyl ester (in 50 mM Tris-HCl, pH 8.0, at 37°C); Human immunodeficiency virus 1 [Costi 2014]
- 0.0265 mM for 5-nitrofuran-2-carboxylic acid adamantan-1-carbamoyl methyl ester; Human immunodeficiency virus 1 [Fuji 2009]
- 0.0267 mM for 5-nitrofuran-2-carboxylic acid [[4-(4-bromophenyl)-thiazol-2-yl]-(tetrahydrofuran-2-ylmethyl)-carbamoyl]-methyl ester; Human immunodeficiency virus 1 [Fuji 2009]
- 0.028 mM for (5E)-6-[1-(4-fluorobenzyl)-1H-pyrrol-3-yl]-2,4-dioxohex-5-enoic acid (at pH 7.8 and 37°C); Human immunodeficiency virus 1 [Corona 2014]
- 0.0287 mM for 4-[1-[(4-fluorophenyl)methyl]-7-(piperazin-1-yl)-4-(1H)-quinolinon-3-yl]-2-hydroxy-4-oxo-2-butenoic acid (in 50 mM Tris-HCl, pH 8.0, at 37°C); Human immunodeficiency virus 1 [Costi 2014]

References:
[Fuji 2009] Fuji, H.; Urano, E.; Futahashi, Y.; Hamatake, M.; Tatsumi, J.; Hoshino, T.; Morikawa, Y.; Yamamoto, N.; Komano, J. Derivatives of 5-nitrofuran-2-carboxylic acid carbamoyl methyl ester inhibit RNase H activity associated with HIV-1 reverse transcriptase (2009), J. Med. Chem., 52, 1380-1387.
[Yanagita 2011] Yanagita, H.; Urano, E.; Matsumoto, K.; Ichikawa, R.; Takaesu, Y.; Ogata, M.; Murakami, T.; Wu, H.; Chiba, J.; Komano, J.; Hoshino, T. Structural and biochemical study on the inhibitory activity of derivatives of 5-nitro-furan-2-carboxylic acid for RNase H function of HIV-1 reverse transcriptase (2011), Bioorg. Med. Chem., 19, 816-825.
[Billamboz 2011a] Billamboz, M.; Bailly, F.; Lion, C.; Calmels, C.; Andreola, M.L.; Witvrouw, M.; Christ, F.; Debyser, Z.; De Luca, L.; Chimirri, A.; Cotelle, P. 2-hydroxyisoquinoline-1,3(2H,4H)-diones as inhibitors of HIV-1 integrase and reverse transcriptase RNase H domain: influence of the alkylation of position 4 (2011), Eur. J. Med. Chem., 46, 535-546.
[Esposito 2011] Esposito, F.; Kharlamova, T.; Distinto, S.; Zinzula, L.; Cheng, Y.C.; Dutschman, G.; Floris, G.; Markt, P.; Corona, A.; Tramontano, E. Alizarine derivatives as new dual inhibitors of the HIV-1 reverse transcriptase-associated DNA polymerase and RNase H activities effective also on the RNase H activity of non-nucleoside resistant reverse transcriptases (2011), FEBS J., 278, 1444-1457.
[Chung 2011] Chung, S.; Himmel, D.; Jiang, J.; Wojtak, K.; Bauman, J.; Rausch, J.; Wilson, J.; Beutler, J.; Thomas, C.; Arnold, E.; Le Grice, S. Synthesis, activity, and structural analysis of novel alpha-hydroxytropolone inhibitors of human immunodeficiency virus reverse transcriptase-associated ribonuclease H (2011), J. Med. Chem., 54, 4462-4473.
[Corona 2014] Corona, A.; Di Leva, F.S.; Thierry, S.; Pescatori, L.; Cuzzucoli Crucitti, G.; Subra, F.; Delelis, O.; Esposito, F.; Rigogliuso, G.; Costi, R.; Cosconati, S.; Novellino, E.; Di Santo, R.; Tramontano, E. Identification of highly conserved residues involved in inhibition of HIV-1 RNase H function by diketo acid derivatives (2014), Antimicrob. Agents Chemother., 58, 6101-6110.
[Beilhartz 2014] Beilhartz, G.L.; Ngure, M.; Johns, B.A.; DeAnda, F.; Gerondelis, P.; Goette, M. Inhibition of the ribonuclease H activity of HIV-1 reverse transcriptase by GSK5750 correlates with slow enzyme-inhibitor dissociation (2014), J. Biol. Chem., 289, 16270-16277.
[Costi 2014] Costi, R.; Metifiot, M.; Chung, S.; Cuzzucoli Crucitti, G.; Maddali, K.; Pescatori, L.; Messore, A.; Madia, V.N.; Pupo, G.; Scipione, L.; Tortorella, S.; Di Leva, F.S.; Cosconati, S.; Marinelli, L.; Novellino, E.; Le Grice, S.F.; Corona, A.; Pommier, Y.; Marchand, C.; Di Santo, R. Basic quinolinonyl diketo acid derivatives as inhibitors of HIV integrase and their activity against RNase H function of reverse transcriptase (2014), J. Med. Chem., 57, 3223-3234.
[Himmel 2014] Himmel, D.M.; Myshakina, N.S.; Ilina, T.; Van Ry, A.; Ho, W.C.; Parniak, M.A.; Arnold, E. Structure of a dihydroxycoumarin active-site inhibitor in complex with the RNase H domain of HIV-1 reverse transcriptase and structure-activity analysis of inhibitor analogs (2014), J. Mol. Biol., 426, 2617-2631.
[Corona 2016] Corona, A.; Desantis, J.; Massari, S.; Distinto, S.; Masaoka, T.; Sabatini, S.; Esposito, F.; Manfroni, G.; Maccioni, E.; Cecchetti, V.; Pannecouque, C.; Le Grice, S.; Tramontano, E.; Tabarrini, O. Studies on cycloheptathiophene-3-carboxamide derivatives as allosteric HIV-1 ribonuclease H inhibitors (2016), ChemMedChem, 11, 1709-1720 .
[Wang 2018b] Wang, L.; Tang, J.; Huber, A.D.; Casey, M.C.; Kirby, K.A.; Wilson, D.J.; Kankanala, J.; Parniak, M.A.; Sarafianos, S.G.; Wang, Z. 6-Biphenylmethyl-3-hydroxypyrimidine-2,4-diones potently and selectively inhibited HIV reverse transcriptase-associated RNase H (2018), Eur. J. Med. Chem., 156, 680-691 .
[Tang 2019] Tang, J.; Do, H.T.; Huber, A.D.; Casey, M.C.; Kirby, K.A.; Wilson, D.J.; Kankanala, J.; Parniak, M.A.; Sarafianos, S.G.; Wang, Z. Pharmacophore-based design of novel 3-hydroxypyrimidine-2,4-dione subtypes as inhibitors of HIV reverse transcriptase-associated RNase H tolerance of a nonflexible linker (2019), Eur. J. Med. Chem., 166, 390-399 .
[Tang 2016] Tang, J.; Liu, F.; Nagy, E.; Miller, L.; Kirby, K.A.; Wilson, D.J.; Wu, B.; Sarafianos, S.G.; Parniak, M.A.; Wang, Z. 3-Hydroxypyrimidine-2,4-diones as selective active site inhibitors of HIV reverse transcriptase-associated RNase H design, synthesis, and biochemical evaluations (2016), J. Med. Chem., 59, 2648-2659 .